A drug

Properties
* Formula: C23H24N4O6
* Exact mass: 452.1696
* Mol weight: 452.46

Efficacy
* Antiparasitic, Antiviral, Immunosuppressant, Inosine monophosphate dehydrogenase inhibitor

Targets
* IMPDH

Pathways of the targets
* Purine metabolism (hsa00230)

This drug is Merimepodib (USAN/INN).
KEGG drug D04936

Classification
* Target-based classification of drugs > Enzymes > Oxidoreductases (EC1) > Dehydrogenases > IMPDH

Comment
* Inhibition of inosine monophosphate dehydrogenase (IMPDH), which has potential antiviral, antiproliferative, antiparasitic, and immunosuppressive activity

Cross-references
* CAS: 198821-22-6
* PubChem: 47206686
* LigandBox: D04936
